ModelSEED biochemistry: compounds

2-naphthol 6'-O-malonylglucoside (cpd23993): formula C19H19O9, charge -1, mass 392.0; SMILES O=C([O-])CC(=O)OC[C@H]1O[C@@H](Oc2ccc3ccccc3c2)[C@H](O)[C@@H](O)[C@@H]1O; InChIKey AUARYYUGYYPPDD-LQDZTQBFSA-M; synonyms 2NAGM; MetaCyc CPD-13685; reaction: Malonyl-CoA + 2-naphthol glucoside <=> CoA + 2-naphthol 6'-O-malonylglucoside (rxn23110)
1-naphthol 6'-O-malonylglucoside (cpd23995): formula C19H19O9, charge -1, mass 392.0; SMILES O=C([O-])CC(=O)OC[C@H]1O[C@@H](Oc2cccc3ccccc23)[C@H](O)[C@@H](O)[C@@H]1O; InChIKey QNRFNDGWEROWPJ-LQDZTQBFSA-M; synonyms 1NAGM; MetaCyc CPD-13687; reaction: Malonyl-CoA + 1-naphthol glucoside <=> CoA + 1-naphthol 6'-O-malonylglucoside (rxn23113)
4-methylumbelliferone 6'-O-malonylglucoside (cpd23996): formula C19H19O11, charge -1, mass 424.0; SMILES Cc1cc(=O)oc2cc(O[C@@H]3O[C@H](COC(=O)CC(=O)[O-])[C@@H](O)[C@H](O)[C@H]3O)ccc12; InChIKey AYSIYQZBMZTTTC-DCCCRPSOSA-M; MetaCyc CPD-13688; reaction: Malonyl-CoA + 4-methylumbelliferyl glucoside <=> CoA + 4-methylumbelliferone 6'-O-malonylglucoside (rxn23116)
9alpha-hydroxy-4-androstene-3,17-dione (cpd24007): formula C19H26O3, charge 0, mass 302.0; SMILES C[C@]12CCC(=O)C=C1CC[C@H]1[C@@H]3CCC(=O)[C@@]3(C)CC[C@@]12O; InChIKey SNMVJSSWZSJOGL-PLOWYNNNSA-N; synonyms 9-OH-AD; 9-hydroxyandrost-4-ene-3,17-dione; 9alpha-hydroxy-androst-4-en-3,17-dione; 9alpha-hydroxy-androst-4-ene-3,17-dione; 9alpha-hydroxy-androstenedione; 9alpha-hydroxyandrost-4-ene-3,17-dione; 9alpha-hydroxyandrostenedione; MetaCyc CPD-13706; ChEBI 85549; reaction: NADH + O2 + H+ + Androstenedione => H2O + NAD + 9alpha-hydroxy-4-androstene-3,17-dione (rxn23140)
5alpha-testosterone (cpd24008): MetaCyc CPD-13707
peroxydisulfate (cpd24011): formula O8S2, charge -2, mass 194.0; SMILES O=S(=O)([O-])OOS(=O)(=O)[O-]; InChIKey JRKICGRDRMAZLK-UHFFFAOYSA-L; synonyms ammonium peroxydisulfate; ammonium persulfate; MetaCyc CPD-13724, CPD-8916
2-phenylchroman (cpd24013): formula C15H14O, charge 0, mass 210.0; SMILES c1ccc(C2CCc3ccccc3O2)cc1; InChIKey QOLIPNRNLBQTAU-UHFFFAOYSA-N; synonyms 3,4-dihydro-2-phenyl-2H-1-benzopyran; flavan; MetaCyc CPD-13729
ferriheme a (cpd24015): formula C49H54FeN4O6, charge -1, mass 854.0; SMILES C=CC1=C(C)C2=[N+]3C1=Cc1c(C)c(CCC(=O)[O-])c4[n]1[Fe-]31[n]3c(c(C)c([C@@H](O)CC/C=C(\C)CC/C=C(\C)CCC=C(C)C)c3=C2)=CC2=[N+]1C(=C4)C(CCC(=O)[O-])=C2C=O; InChIKey XDFJELLIIZGTQU-YQNQVSDJSA-M; MetaCyc CPD-13733
1,4-BNC (cpd24018): formula C22H29O3, charge -1, mass 342.0; SMILES C[C@H](C(=O)[O-])[C@H]1CC[C@H]2[C@@H]3CC=C4CC(=O)C=C[C@]4(C)[C@H]3CC[C@]12C; InChIKey NHLRQLSTLFNZPN-WAMTXRNCSA-M; synonyms 3-one-23,24-bisnorchol-1,4-dien-22-oate; 3-oxo-23,24-bisnorchol-1,4-dien-22-oate; 3-oxo-23,24-bisnorchol-1,4-dien-22-oic acid; 3-oxochola-1,4-dien-22-oate; MetaCyc CPD-13738; ChEBI 85551; reaction: NADH + O2 + H+ + 1,4-BNC => H2O + NAD + 9alpha-hydroxy-3-oxochola-1,4-dien-22-oate (rxn52194)
5-hydroxy-3-[(3aS,4S,5R,7aS)-7a-methyl-1,5-dioxo-octahydro-1H-inden-4-yl]propanoate (cpd24033): formula C13H19O4, charge -1, mass 240.0; SMILES C[C@]12CC[C@@H](O)[C@@H](CCC(=O)[O-])[C@@H]1CCC2=O; InChIKey PTOAZNZPJAHUEF-XHSYRHOGSA-M; synonyms 3-[(3aS,4S,5R,7aS)-5-hydroxy-7a-methyl-1,5-dioxo-octahydro-1H-inden-4-yl]propanoate; 5-alpha-OH-HIP; 5OH-HIP; MetaCyc CPD-13761; ChEBI 83736; reaction: ATP + CoA + 5-hydroxy-3-[(3aS,4S,5R,7aS)-7a-methyl-1,5-dioxo-octahydro-1H-inden-4-yl]propanoate <=> PPi + AMP + 5-hydroxy-3-[(3aS,4S,5R,7aS)-7a-methyl-1,5-dioxo-octahydro-1H-inden-4-yl]propanoyl-CoA (rxn51805)
(7S,8S,9Z,12Z)-7,8-dihydroxy-9,12-octadecadienoate (cpd24034): formula C18H31O4, charge -1, mass 312.0; SMILES CCCCC/C=C\C/C=C\[C@H](O)[C@@H](O)CCCCCC(=O)[O-]; InChIKey NMONGVDUESEHOK-MPOZZNMKSA-M; synonyms (9Z,12Z)-(7S,8S)-11-dihydroxyoctadeca-9,12-dienoate; 7(S),8(S)-DiHODE; MetaCyc CPD-13766; reaction: 8(R)-HPODE => (7S,8S,9Z,12Z)-7,8-dihydroxy-9,12-octadecadienoate (rxn23159)
(9R,10E,12Z)-9-hydroperoxy-10,12-octadecadienoate (cpd24035): formula C18H31O4, charge -1, mass 312.0; SMILES CCCCC/C=C\C=C\[C@@H](CCCCCCCC(=O)[O-])OO; InChIKey JGUNZIWGNMQSBM-WXUVIADPSA-M; synonyms (9R)-HPODE; (9R)-hydroperoxy-(10E,12Z)-octadecadienoate; (9R,10E,12Z)-9-hydroperoxyoctadeca-10,12-dienoate; MetaCyc CPD-13768; ChEBI 63323; reaction: O2 + Linoleate => (9R,10E,12Z)-9-hydroperoxy-10,12-octadecadienoate (rxn23160)
3-dimethylamino-3,4,6-trideoxy-alpha-D-glucopyranose (cpd24040): formula C8H18NO3, charge 1, mass 175.0; SMILES C[C@@H]1C[C@H]([NH+](C)C)[C@@H](O)[C@@H](O)O1; InChIKey ZOYWWAGVGBSJDL-CWKFCGSDSA-O; synonyms alpha-D-desosamine; MetaCyc CPD-13780
(-)-caryolan-1-ol (cpd24042): formula C15H26O, charge 0, mass 222.0; SMILES CC1(C)C[C@H]2[C@H]1CC[C@@]1(C)CCC[C@]2(O)C1; InChIKey FUQAYSQLAOJBBC-OSRDXIQISA-N; MetaCyc CPD-13787
GGMeSeCys (cpd24043): formula C9H15N2O5Se, charge -1, mass 311.0; SMILES C[Se]C[C@H](NC(=O)CC[C@H]([NH3+])C(=O)[O-])C(=O)[O-]; InChIKey IEFQLTYCECVOLL-WDSKDSINSA-M; synonyms Glu-Se-methylselenocysteine; L-gamma-glutamyl-Se-methylselenocysteine; gamma-L-glutamyl-Se-methyl-L-selenocysteine; gamma-L-glutamyl-Se-methyl-seleno-L-cysteine; gamma-L-glutamyl-Se-methyl-selenocysteine; gamma-glutamyl-methylselenocysteine; glutamylselenomethylselenocysteine; MetaCyc CPD-13788
3-oxo-24-hydroxy-24-(isopropanoate)-cholest-4-en-26-oyl-CoA (cpd24051): formula C51H77N7O21P3S, charge -5, mass 1253.0; SMILES CC(C(=O)[O-])C(O)(CC[C@@H](C)[C@H]1CC[C@H]2[C@@H]3CCC4=CC(=O)CC[C@]4(C)[C@H]3CC[C@]12C)C(C)C(O)SCCNC(=O)CCNC(=O)[C@H](O)C(C)(C)COP(=O)([O-])OP(=O)([O-])OC[C@H]1O[C@@H](n2cnc3c(N)ncnc32)[C@H](O)[C@@H]1OP(=O)([O-])[O-]; InChIKey ZULIPPXPISBOEA-IQZGCCDXSA-I; MetaCyc CPD-13800
hexahydroindanone-coA (cpd24057): formula C34H50N7O18P3S, charge -4, mass 973.0; SMILES C[C@H](C(=O)SCCNC(=O)CCNC(=O)[C@H](O)C(C)(C)COP(=O)([O-])OP(=O)([O-])OC[C@H]1O[C@@H](n2cnc3c(N)ncnc32)[C@H](O)[C@@H]1OP(=O)([O-])[O-])[C@H]1CC[C@H]2C(=O)CCC[C@]12C; InChIKey WRTBDTIZMYZJHR-NRCRYIKMSA-J; MetaCyc CPD-13817
CPD-13838 (cpd24058): formula C59H85O49R2, charge -3; SMILES *O[C@H]1O[C@H](CO[C@@H]2O[C@H](CO)[C@@H](O[C@@H]3O[C@H](CO)[C@@H](O[C@@H]4O[C@H](CO)[C@@H](O)[C@H](O[C@@H]5O[C@@H]6COC(C)(C(=O)[O-])O[C@@H]6[C@H](OC(=O)CC(C)O)[C@H]5O)[C@H]4O)[C@H](O)[C@H]3O)[C@H](O)[C@H]2O)[C@@H](O[C@@H]2O[C@H](CO)[C@@H](O[C@@H]3O[C@H](C(=O)[O-])[C@@H](O[C@@H]4O[C@H](C(=O)[O-])[C@@H](O*)[C@H](O)[C@H]4O)[C@H](O)[C@H]3OC(C)=O)[C@H](O)[C@H]2O)[C@H](O)[C@H]1OC(C)=O; synonyms [beta-D-GlcA-(1->4)-2-O-Ac-beta-D-GlcA-(1->4)-beta-D-Glc-(1->4)-[3-O-3-O-(CH3CH(OH)CH2C(O))-4,6-CH3(COO-)C-beta-D-Gal-(1->4)-beta-D-Glc-(1->4)-beta-D-Glc-(1->4)-beta-D-Glc-(1->6)]-2(or3)-O-Ac-alpha-D-Glc-(1->6)]n; MetaCyc CPD-13838; reaction: Phosphoenolpyruvate + CPD-13838 <=> Phosphate + CPD-13840 (rxn23190)
CPD-13840 (cpd24059): formula C62H86O51R2, charge -4; SMILES *O[C@H]1O[C@H](CO[C@@H]2O[C@H](CO)[C@@H](O[C@@H]3O[C@H](CO)[C@@H](O[C@@H]4O[C@@H]5COC(C)(C(=O)[O-])O[C@H]5[C@H](O[C@@H]5O[C@@H]6COC(C)(C(=O)[O-])O[C@@H]6[C@H](OC(=O)CC(C)O)[C@H]5O)[C@H]4O)[C@H](O)[C@H]3O)[C@H](O)[C@H]2O)[C@@H](O[C@@H]2O[C@H](CO)[C@@H](O[C@@H]3O[C@H](C(=O)[O-])[C@@H](O[C@@H]4O[C@H](C(=O)[O-])[C@@H](O*)[C@H](O)[C@H]4O)[C@H](O)[C@H]3OC(C)=O)[C@H](O)[C@H]2O)[C@H](O)[C@H]1OC(C)=O; synonyms Rhizobium leguminosarum exopolysaccharide octasaccharide repeating unit; [beta-D-GlcA-(1->4)-2-O-Ac-beta-D-GlcA-(1->4)-beta-D-Glc-(1->4)-[3-O-3-O-(CH3CH(OH)CH2C(O))-4,6-CH3(COO-)C-beta-D-Gal-1->3)-4,6-CH3(COO-)C-beta-D-Glc-(1->4)-beta-D-Glc-(1->4)-beta-D-Glc-(1->6)]-2(or3)-O-Ac-alpha-D-Glc-(1->6)]n; MetaCyc CPD-13840; reaction: Phosphoenolpyruvate + CPD-13838 <=> Phosphate + CPD-13840 (rxn23190)
3-dimethylamino-3,6-dideoxy-alpha-D-glucopyranose (cpd24060): formula C8H18NO4, charge 1, mass 191.0; SMILES C[C@H]1OC(O)[C@H](O)[C@@H]([NH+](C)C)[C@@H]1O; InChIKey DIOQKPOBSJVSJS-ZTVVOAFPSA-O; synonyms D-mycaminose; MetaCyc CPD-13844
CPD-13848 (cpd24063): formula C17H25N3O16P2, charge -2, mass 591.0; SMILES CC(=O)N[C@H]1[C@@H](OP(=O)([O-])OP(=O)([O-])OC[C@H]2O[C@@H](n3ccc(=O)[nH]c3=O)[C@H](O)[C@@H]2O)O[C@@H](C)[C@H](O)[C@@H]1O; InChIKey INJACODUUNZJCO-TUTUYBBVSA-L; MetaCyc CPD-13848
tetracosahexanoate (cpd24065): formula C24H35O2, charge -1, mass 356.0; SMILES CC/C=C\C/C=C\C/C=C\C/C=C\C/C=C\C/C=C\CCCCC(=O)[O-]; InChIKey YHGJECVSSKXFCJ-KUBAVDMBSA-M; synonyms (6Z,9Z,12Z,15Z,18Z,21Z)-tetracosa-6,9,12,15,18,21-hexaenoate; (6Z,9Z,12Z,15Z,18Z,21Z)-tetracosahexaenoate; (6Z,9Z,12Z,15Z,18Z,21Z)-tetracosahexaenoic acid; tetracosahexanoic acid; MetaCyc CPD-13854
methacrylate (cpd24066): formula C4H5O2, charge -1, mass 86.0; SMILES C=C(C)C(=O)[O-]; InChIKey CERQOIWHTDAKMF-UHFFFAOYSA-M; synonyms methacrylic acid; MetaCyc CPD-13859
delta-cadinol (cpd24067): formula C15H26O, charge 0, mass 222.0; SMILES CC1=C[C@H]2[C@H](C(C)C)CC[C@@](C)(O)[C@H]2CC1; InChIKey LHYHMMRYTDARSZ-ZQDZILKHSA-N; synonyms (-)-cedreanol; (-)-delta-cadinol; (-)-torreyol; (1R,4S,4aR,8aS)-1,2,3,4,4a,7,8,8a-octahydro-1,6-dimethyl-4-(1-methylethyl)-1-naphthalenol; (1R,4S,4aR,8aS)-1,6-dimethyl-4-(propan-2-yl)-1,2,3,4,4a,7,8,8a-octahydronaphthalen-1-ol; 1-epi-alpha-cadinol; cedreanol; torreyol; MetaCyc CPD-13861; ChEBI 156223; reaction: H2O + Farnesyldiphosphate => PPi + delta-cadinol (rxn56716)
viridiflorol (cpd24068): formula C15H26O, charge 0, mass 222.0; SMILES C[C@@H]1CC[C@H]2[C@@H]1[C@H]1[C@@H](CC[C@]2(C)O)C1(C)C; InChIKey AYXPYQRXGNDJFU-IMNVLQEYSA-N; MetaCyc CPD-13864
lepidozene (cpd24070): formula C15H24, charge 0, mass 204.0; SMILES C/C1=C/[C@H]2[C@@H](CC/C(C)=C/CC1)C2(C)C; InChIKey VPDZRSSKICPUEY-NSCYOEICSA-N; MetaCyc CPD-13871
sesquisabinene A (cpd24071): formula C15H24, charge 0, mass 204.0; SMILES C=C1CC[C@]2([C@@H](C)CCC=C(C)C)C[C@H]12; InChIKey DYUSFBWNOCHOFP-RRFJBIMHSA-N; synonyms (1R,5R)-1-[(2S)-6-methylhept-5-en-2-yl]-4-methylidenebicyclo[3.1.0]hexane; MetaCyc CPD-13872; ChEBI 143550; reaction: Farnesyldiphosphate => PPi + sesquisabinene A (rxn54780)
sesquisabinene B (cpd24072): formula C15H24, charge 0, mass 204.0; SMILES C=C1CC[C@]2([C@H](C)CCC=C(C)C)C[C@H]12; InChIKey DYUSFBWNOCHOFP-RBSFLKMASA-N; synonyms (1R,5R)-1-[(2R)-6-methylhept-5-en-2-yl]-4-methylidenebicyclo[3.1.0]hexane; MetaCyc CPD-13873; ChEBI 143551; reaction: Farnesyldiphosphate => PPi + sesquisabinene B (rxn54781)
epishionone (cpd24073): formula C30H50O, charge 0, mass 426.0; SMILES CC(C)=CCC[C@]1(C)CC[C@]2(C)[C@H]3CC[C@@]4(C)[C@@H](CCC(=O)[C@H]4C)[C@]3(C)CC[C@@]2(C)C1; InChIKey HXPXUNQUXCHJLL-FGJWSUPPSA-N; MetaCyc CPD-13878
2-(4-oxaldehydoylphenoxy)acetic acid (cpd24077): formula C10H7O5, charge -1, mass 208.0; SMILES O=CC(=O)c1ccc(OCC(=O)[O-])cc1; InChIKey GUKBSZIPEVVOGO-UHFFFAOYSA-M; synonyms 4-(oxoacetyl)phenoxyacetate; 4-(oxoacetyl)phenoxyacetic acid; MetaCyc CPD-13890
muscaflavin (cpd24085): formula C9H7NO5, charge -2, mass 211.0; SMILES O=CC1C=CC(C(=O)[O-])=NC(C(=O)[O-])C1; InChIKey YJUGZBJODJMZGF-UHFFFAOYSA-L; MetaCyc CPD-13904; reaction: 5-(L-Alanin-3-yl)-2-hydroxy-cis,cis-muconate 6-semialdehyde => H2O + H+ + muscaflavin (rxn23205)
a peptidoglycan with pentaglycine bridge (cpd24093): MetaCyc CPD-13916; reaction: a peptidoglycan with pentaglycine bridge <=> a fragment of peptidoglycan with cleaved pentaglycine bridge (rxn18157)
a fragment of peptidoglycan with cleaved pentaglycine bridge (cpd24094): MetaCyc CPD-13917; reaction: a peptidoglycan with pentaglycine bridge <=> a fragment of peptidoglycan with cleaved pentaglycine bridge (rxn18157)